Pathway: ADP-L-glycero-beta-D-manno-heptose biosynthesis
Organism: Shewanella sp. (strain ANA-3)

Class: Nucleotide-sugar biosynthesis

Sub-pathway: ADP-L-glycero-beta-D-manno-heptose from D-glycero-beta-D-manno-heptose 7-phosphate
Step 1 of 4: Bifunctional protein HldE, gene hldE (Shewana3_0849), UniProt A0KTG8, EC 2.7.1.167, 2.7.7.70
  D-glycero-beta-D-manno-heptose 7-phosphate + ATP = D-glycero-beta-D-manno-heptose 1,7-bisphosphate + ADP + H(+) [RHEA:27473]
  D-glycero-beta-D-manno-heptose 1-phosphate + ATP + H(+) = ADP-D-glycero-beta-D-manno-heptose + diphosphate [RHEA:27465]
  Function: Catalyzes the phosphorylation of D-glycero-D-manno-heptose 7-phosphate at the C-1 position to selectively form D-glycero-beta-D-manno-heptose-1,7-bisphosphate.
  Function: Catalyzes the ADP transfer from ATP to D-glycero-beta-D-manno-heptose 1-phosphate, yielding ADP-D-glycero-beta-D-manno-heptose.
  Evidence for the pathway: by sequence model
Step 3 of 4: Bifunctional protein HldE, gene hldE (Shewana3_0849), UniProt A0KTG8, EC 2.7.1.167, 2.7.7.70
  D-glycero-beta-D-manno-heptose 7-phosphate + ATP = D-glycero-beta-D-manno-heptose 1,7-bisphosphate + ADP + H(+) [RHEA:27473]
  D-glycero-beta-D-manno-heptose 1-phosphate + ATP + H(+) = ADP-D-glycero-beta-D-manno-heptose + diphosphate [RHEA:27465]
  Function: Catalyzes the phosphorylation of D-glycero-D-manno-heptose 7-phosphate at the C-1 position to selectively form D-glycero-beta-D-manno-heptose-1,7-bisphosphate.
  Function: Catalyzes the ADP transfer from ATP to D-glycero-beta-D-manno-heptose 1-phosphate, yielding ADP-D-glycero-beta-D-manno-heptose.
  Evidence for the pathway: by sequence model
